pre-mRNA splicing

Organism: Homo sapiens
Source: Reactome R-HSA-72163; GO: mRNA splicing, via spliceosome (GO:0000398)

Eukaryotic genes are transcribed to yield pre-mRNAs that are processed to add methyl guanosine cap structures and polyadenylate tails and to splice together segments of a pre-mRNA termed exons, thereby removing segments termed introns. More than 90% of human genes contain introns, with an average of 4.0 introns per gene and 3413 nucleotides per intron compared with 5.0 exons per gene and 50.9 nucleotides per exon (Deutsch and Long 1999). (Notable exceptions are the histone genes, which are intronless.)
Pre-mRNA splicing is performed by a large ribonucleoprotein complex, the spliceosome, which contains 5 small nuclear RNAs (snRNAs) and more than 150 proteins (reviewed in Will and Luhrmann 2011, Kastner et al. 2019, Yan et al. 2019, Fica et al. 2020, Wan et al. 2020, Wilkinson et al. 2020). The catalyst in the spliceosome comprises magnesium ions coordinated by the U6 snRNA that catalyze transesterification reactions between hydroxyl groups and phosphate groups from the pre-mRNA. The role of the U6 snRNA demonstrates that the spliceosome is a ribozyme hints at the origin of the spliceosome as a self-splicing group II intron.
The spliceosome is initially assembled cotranscriptionally on the pre-mRNA as the Spliceosomal E (Early) complex and then remodelled sequentially by association and dissociation of proteins and snRNAs to catalyze of the two reactions of splicing. First, a nucleophilic attack by the 2' hydroxyl group of a conserved adenine residue, the branch point, within the intron on the phosphate group of the 5' residue of the intron yields a lariat (looped) structure in the intron joined to the downstream (3') exon and a free upstream exon with a 3' hydroxyl group. Second, a nucleophilic attack by the 3' hydroxyl group of the upstream exon on the phosphate of the 5' residue of the downstream exon yields a spliced mRNA containing the upstream exon ligated to the downstream exon and a free intron containing a lariat structure.
The Spliceosomal E complex contains the U1 snRNP bound to the 5' splice site, SF1 bound to the branch point, and the U2AF complex bound to the polypyrimidine tract of the intron and the 3' splice site of the pre-mRNA (Zhuang and Weiner 1986, Hong et al. 1997, Das et al. 2000, Hartmuth et al. 2002, Rappsilber et al. 2002, Hegele et al. 2012, Makarov et al. 2012, Crisci et al. 2015, Kondo et al. 2015, Tan et al. 2016). SF1 and U2AF are displaced on the pre-mRNA and the U2 snRNP binds the branch region to yield the Spliceosomal A complex (Wu and Manley 1989, Fleckner et al. 1997, Neubauer et al. 1998, Hartmuth et al. 2002, Rappsilber et al. 2002, Xu et al. 2004, Behzadnia et al. 2007, Shen et al. 2008, Chen et al. 2017, Zhang et al. 2020). The U4/U6.U5 tri-snRNP, containing the U4 snRNA base-paired with the U6 snRNA plus the U5 snRNP and accessory proteins, binds the Spliceosomal A complex to form the Spliceosomal Pre-B complex (Hausner et al. 1990, Kataoka and Dreyfuss 2004, Chi et al. 2013, Mohlmann et al. 2014, Boesler et al. 2016, Zhan et al. 2018, Charenton et al. 2019, Kastner et al. 2019, Townsend et al. 2020). The U1 snRNP is replaced at the 5' splice site by the U6 snRNA and the spliceosome is remodelled to yield the Spliceosomal B complex (Ismaïli et al. 2001, Deckert et al. 2006, Bessonov et al. 2008, Wolf et al. 2009, Bessonov et al. 2010, Schmidt et al. 2014, Boesler et al. 2016, Bertram et al. 2017, Zhang et al. 2018, Kastner et al. 2019). The Spliceosomal B complex is activated to form the Spliceosomal Bact complex by dissociation of the U4 snRNP and Lsm proteins from the U6 snRNA, freeing the U6 snRNA to form the active site of the spliceosome (Lamond et al. 1988, Laggerbauer et al. 1998, Ajuh et al. 2000, Bessonov et al. 2010, Agafonov et al. 2011, Haselbach et al. 2018, Zhang et al. 2018, Kastner et al. 2019, Busetto et al. 2020). Dissociation of the SF3A and SF3B subcomplexes of the U2 snRNP allows the intron branch point to dock near the 5' splice site, forming the B* Spliceosomal complex. Reaction of the branch point at the 5' splice site, yields the Spliceosomal C complex (Jurica et al. 2002, Makarov et al. 2002, Rappsilber et al. 2002, Reichert et al. 2002, Kataoka and Dreyfuss 2004, Bessonov et al. 2010, Gencheva et al. 2010, Agafonov et al. 2011, Alexandrov et al. 2012, Barbosa et al. 2012, Steckelberg et al. 2012, Schmidt et al. 2014, Zhan et al. 2018, Kastner et al. 2019, Busetto et al. 2020). The branch point is rotated to allow the 3' splice site to enter the active site, yielding the Spliceosomal C* complex (Ortlepp et al. 1998, Zhou and Reed 1998, Jurica et al. 2002, Makarov et al. 2002, Rappsilber et al. 2002, Ilagan et al. 2013, Bertram et al. 2017, Zhang et al. 2017, Kastner et al. 2019). Reaction of the 3' hydroxyl group of the upstream exon at the 3' splice site yields the Spliceosomal P (postcatalytic) complex (Zhou et al. 2000, Kataoka and Dreyfuss 2004, Tange et al. 2005, Zhang and Krainer 2007, Chi et al. 2013, Ilagan et al. 2013, Bertram et al. 2017, Zhang et al. 2017, Fica et al. 2019, Zhang et al. 2019). The Spliceosomal P complex then dissociates to yield an mRNP containing the spliced mRNA and associated proteins, including the exon junction complex (EJC) (Ohno and Shimura 1996, Merz et al. 2007, Yoshimoto et al. 2009, Zanini et al. 2017, Felisberto-Rodrigues et al. 2019, Zhang et al. 2019, EJC reviewed in Schlautmann and Gehring 2020), and the Intron Lariat Spliceosome (ILS), which contains the intron lariat. The ILS is then disassembled to free its components for further splicing reactions and the intron lariat is degraded (Wen et al. 2008, Yoshimoto et al. 2009, Yoshimoto et al. 2014, Zhang et al. 2019, Studer et al. 2020).
PMID: 30975767, 19103666, 14625303, 10454621, 29360106, 2176635, 18322460, 11991638, 24448447, 2963332, 30728453, 10882114, 11014198, 30705154, 31794245, 22959432, 3757028, 9731529, 20980672, 21536652, 32179686, 32717639, 24304693, 21441581, 14713954, 17332742, 31815536, 11233976, 27683217, 11101529, 29361316, 9701291, 25555158, 19165350, 28062851, 32517083, 18593880, 16809785, 30315277, 26969736, 27377154, 23345524, 12176931, 30602541, 12411573, 32329775, 23222130, 19536130, 23236153, 9524131, 22110043, 17095540, 26420826, 12414731, 32494006, 31409651, 9016565, 8608946, 33243851, 2558966, 9539711, 12477934, 30765414, 22961380, 9242493, 28502770, 29301961, 20423332, 22365833, 24914973, 28781166

Parent pathway: mRNA Splicing

Steps in order:

1. Formation of the Spliceosomal E complex
Equation: LUC7L3 + SUGP1 + SRRT + DDX5 + RBM25 + SRRM2 + U1 snRNP + DHX9 + RBM7 + capped, methylated pre-mRNP:CBC complex + U2AF + HTATSF1 + RBM39 + PRPF40A + SF1 => Spliceosomal E complex
Location: nucleoplasm
Splicing of pre-mRNAs occurs co-transcriptionally in mammals. The U1 snRNP, comprising the U1 snRNA, Sm ring, SNRNP70, SNRPA, and SNRPC, interacts with RNA polymerase II (Zhang et al. 2021) and binds the 5' splice site of the nascent pre-mRNA to initiate formation of the early spliceosomal complex (Spliceosomal E complex) (Zhuang and Weiner 1986, Kondo et al. 2015, Tan et al. 2016). Binding of the U1 snRNA to the pre-mRNA is mediated by base-pairing between the U1 snRNA and the 5' splice site. The zinc finger of SNRPC also binds the pre-RNA to stabilize the interaction (Kondo et al. 2015). Within the Spliceosomal E complex, SF1 binds the branch point within the intron and pre-bulges the adenosine residue of the branch point (Crisci et al. 2015). The U2AF1:U2AF2 heterodimer (also called the U2AF35:U2AF65 heterodimer or the U2AF complex) binds the polypyrimidine tract of the intron and the 3' splice site (Berglund et al. 1998). The U2 snRNP complex may be loosely associated with the Spliceosomal E complex but does not yet bind the pre-mRNA (Hong et al. 1997, Das et al. 2000). Most alternative splicing factors bind the pre-mRNA prior to formation of the Spliceosomal E complex and influence the selection of the splice sites by interacting with components of the spliceosome. The components of the Spliceosomal E complex have been ascertained using proteomic and structural methods (Hartmuth et al. 2002, Rappsilber et al. 2002, Hegele et al. 2012, Makarov et al. 2012).
Where:
  U1 snRNP = complex of SNRPC, SNRPA, U1 snRNA (V00590), SNRNP70, snRNP Sm core complex
  snRNP Sm core complex = complex of 2xMe-SNRPD1, SNRPE, SNRPG, Me2-R108,R112-SNRPB, SNRPF, SNRPD2, 2xMe-SNRPD3
  2xMe-SNRPD1: with 2 x monomethylated residue
  Me2-R108,R112-SNRPB: with symmetric dimethyl-L-arginine at 108, symmetric dimethyl-L-arginine at 112
  2xMe-SNRPD3: with 2 x monomethylated residue
  capped, methylated pre-mRNP:CBC complex = complex of capped, methylated pre-mRNA:CBC Complex, Alternative Splicing Factors
  capped, methylated pre-mRNA:CBC Complex = complex of pre-mRNA, capped and methylated, Cap Binding Complex (CBC), RNA Polymerase II holoenzyme complex (hyperphosphorylated):TFIIF complex
  Cap Binding Complex (CBC) = complex of NCBP2, NCBP1
  RNA Polymerase II holoenzyme complex (hyperphosphorylated):TFIIF complex = complex of p-POLR2, TFIIF
  p-POLR2 = complex of POLR2J, POLR2G, POLR2H, POLR2E, POLR2L, POLR2B, POLR2K, POLR2I, POLR2D, p-S2,S5(CTD)-POLR2A, POLR2F, POLR2C
  p-S2,S5(CTD)-POLR2A: with O-phospho-L-serine at 1843, O-phospho-L-serine at 1847, O-phospho-L-serine at 1850, O-phospho-L-serine at 1857, O-phospho-L-serine at 1861, O-phospho-L-serine at 1864, O-phospho-L-serine at 1868, O-phospho-L-serine at 1871, O-phospho-L-serine at 1875, O-phospho-L-serine at 1878, O-phospho-L-serine at 1882, O-phospho-L-serine at 1889, O-phospho-L-serine at 1892, O-phospho-L-serine at 1896, O-phospho-L-serine at 1899, O-phospho-L-serine at 1906, O-phospho-L-serine at 1910, O-phospho-L-serine at 1913, O-phospho-L-serine at 1917, O-phospho-L-serine at 1920, O-phospho-L-serine at 1924, O-phospho-L-serine at 1927, O-phospho-L-serine at 1931, O-phospho-L-serine at 1934
  TFIIF = complex of GTF2F2, GTF2F1
  Alternative Splicing Factors = any of FUS, PCBP1, PCBP2, PTBP1, RBMX, nonshuttling SRSFs, shuttling SRSFs, nonshuttling HNRNPs, shuttling HNRNPs, YBX1, TRA2B, RBM10
  nonshuttling SRSFs = any of SRSF11, SRSF2, SRSF5, SRSF9, SRSF12, SRSF8
  shuttling SRSFs = any of SRSF1, SRSF10, SRSF3, SRSF4, SRSF6, SRSF7
  nonshuttling HNRNPs = any of HNRNPC, HNRNPU
  shuttling HNRNPs = any of HNRNPA1(2-372), HNRNPA2B1, HNRNPA3, HNRNPD(1-355), HNRNPH1, HNRNPF, HNRNPH2, HNRNPK, HNRNPL, HNRNPM, HNRNPR
  U2AF = complex of U2AF1,U2AF1L4, U2AF2
  U2AF1,U2AF1L4 = any of U2AF1, U2AF1L4
  Spliceosomal E complex = complex of LUC7L3, SUGP1, SRRT, DDX5, RBM25, SRRM2, U1 snRNP, DHX9, RBM7, capped, methylated pre-mRNP:CBC complex, U2AF, HTATSF1, RBM39, PRPF40A, SF1
PMID: 3757028, 12477934, 22110043, 26969736, 9016565, 25555158, 22365833, 9512519, 12176931, 10882114, 33446560, 26420826
Follows, from another pathway: Formation of pre-mRNPs (in Processing of Capped Intron-Containing Pre-mRNA)
Followed by: step 2

2. Formation of the Spliceosomal A complex
Equation: U2 snRNP + CDC40 + RBM5 + Spliceosomal E complex + TCERG1 + DNAJC8 + CCAR1 + ATP + PPP1R8 => ADP + Spliceosomal A complex (capped, methylated pre-mRNA) + LUC7L3 + Pi + RBM7 + SF1
Location: nucleoplasm
Catalysed by: Spliceosomal E complex, RNA helicase activity (active unit: DDX46) (EC 3.6.4.13)
SF1 bound to the branch point sequence and U2AF bound to the intron polypyrimidine tract and the 3' splice site are present in Spliceosomal E complexes. DDX46 (homolog of yeast Prp5) and UAP56 (homolog of yeast Sub2) displace SF1 and U2AF from the pre-mRNA (Fleckner et al. 1997, Shen et al. 2008)) and recruit the U2 snRNP complex to the branch point of the intron to form the Spliceosomal A complex (Chen et al. 2017). DDX46 bridges the U1 snRNP and U2 snRNP (Xu et al. 2004). The U2 snRNA base pairs with the branch point sequence (Wu and Manley 1989, Tholen et al. 2022) and the branch point adenosine residue is flipped out of the RNA helix and associates with the SF3B1 subunit of the U2 snRNP. The 2' hydroxyl group of the branch point adenosine will act as a nucleophile for the first reaction of splicing but it is shielded at this point by the SF3B subcomplex of the U2 snRNP (Zhang et al. 2020). The components of the Spliceosomal A complex have been ascertained using proteomic and structural methods (Neubauer et al. 1998, Hartmuth et al. 2002, Rappsilber et al. 2002, Behzadnia et al. 2007, Cretu et al. 2021).
Where:
  U2 snRNP = complex of SNRPA1, RBM17, SF3A, PUF60, SMNDC1, U2 Sm core complex, CHERP, U2 snRNA (X59360), SF3B, U2SURP, DDX46, DHX15, SNRPB2, PHF5A
  SF3A = complex of SF3A1, SF3A2, SF3A3
  U2 Sm core complex = complex of 2xMe-SNRPD1, SNRPE, SNRPG, Me2-R108,R112-SNRPB,SNRPN, SNRPF, SNRPD2, 2xMe-SNRPD3
  Me2-R108,R112-SNRPB,SNRPN = any of Me2-R108,R112-SNRPB, Me2-R108,R112-SNRPN
  Me2-R108,R112-SNRPN: with symmetric dimethyl-L-arginine at 108, symmetric dimethyl-L-arginine at 112
  SF3B = complex of SF3B3, SF3B6, SF3B5, SF3B2, DDX42, SF3B4, SF3B1
  Spliceosomal A complex (capped, methylated pre-mRNA) = complex of U2 snRNP, CDC40, RBM5, SRRT, SUGP1, TCERG1, DDX5, RBM25, SRRM2, DNAJC8, U1 snRNP, DHX9, capped, methylated pre-mRNP:CBC complex, U2AF, PPP1R8, HTATSF1, CCAR1, RBM39, PRPF40A
PMID: 2558966, 32494006, 12477934, 9731529, 18593880, 9242493, 27683217, 34301950, 12176931, 14713954, 34822310, 17332742
Followed by: step 3
Leads on, in another pathway, to: Core CPA complex binds capped pre-mRNA (in mRNA Polyadenylation)

3. Formation of the Spliceosomal Pre-B complex
Equation: PRPF4B (PRP4K) + IK + MTR4 (MTREX) + ALYREF + DDX39B + Spliceosomal A complex (capped, methylated, polyadenylated pre-mRNA) + SMU1 + SRRM1 + U4:U5:U6 tri-snRNP complex => HTATSF1 + SUGP1 + Spliceosomal Pre-B complex + CCAR1 + DNAJC8 + PPP1R8
Location: nucleoplasm
The U4/U6.U5 tri-snRNP complex loosely binds the Spliceosomal A complex to form the Spliceosomal Pre-B complex (Boesler et al. 2016). The U4/U6.U5 tri-snRNP comprises the U4 snRNA base-paired with the U6 snRNA within U4/U6 di-snRNP, the U5 snRNP and tri-snRNP specific factors. The 3' end of the U2 snRNA is bound to the branch point sequence which leaves the 5' end of the U2 snRNA free to base-pair with the 3' end of the U6 from the tri-snRNP (Hausner et al. 1990, Boesler et al. 2016). In addition, the SF3A1 component of the U2 snRNP binds the U4/U6 region of tri-snRNP (Charenton et al. 2019). U1 snRNP, bound to the 5’splice site transiently interacts with tri-snRNP proximal to the DDX23 helicase and U6 and U5 acceptor sequences. The PRPF4B kinase involved B complex formation via phosphorylation of tri-snRNP components, is loosely bound to the pre-B complex. The components of the Spliceosomal Pre-B complex have been ascertained using proteomic and structural methods (Boesler et al. 2016, Zhan et al. 2018, Charenton et al. 2019)..
Where:
  Spliceosomal A complex (capped, methylated, polyadenylated pre-mRNA) = complex of U2 snRNP, CDC40, RBM5, SRRT, SUGP1, TCERG1, capped, methylated, polyadenylated pre-mRNP:CBC complex, DDX5, RBM25, SRRM2, DNAJC8, U1 snRNP, DHX9, U2AF, PPP1R8, HTATSF1, CCAR1, RBM39, PRPF40A
  capped, methylated, polyadenylated pre-mRNP:CBC complex = complex of Alternative Splicing Factors, capped, methylated, polyadenylated pre-mRNA:CBC Complex
  capped, methylated, polyadenylated pre-mRNA:CBC Complex = complex of Cap Binding Complex (CBC), RNA Polymerase II holoenzyme complex (hyperphosphorylated):TFIIF complex, 3'-polyadenylated, capped pre-mRNA
  U4:U5:U6 tri-snRNP complex = complex of SNRNP27, U5 snRNP, RBM42, SART1, USP39, U4 snRNP:U6 snRNP complex
  U5 snRNP = complex of PRPF8, U5 snRNA (X04293), DDX23, SNRNP200, TXNL4A, SNRNP40, EFTUD2, PRPF6, snRNP Sm core complex
  U4 snRNP:U6 snRNP complex = complex of U6 snRNP, U4 snRNP
  U6 snRNP = complex of LSM2-8 complex, U6 snRNA (X59362)
  LSM2-8 complex = complex of LSM3, LSM5, LSM2, LSM4, LSM8, LSM6, LSM7(2-103)
  U4 snRNP = complex of 20K:60K:90K, U4 snRNA (X59361), SNU13, PRPF31, snRNP Sm core complex
  20K:60K:90K = complex of PRPF3, PPIH, PRPF4
  Spliceosomal Pre-B complex = complex of U2 snRNP, RBM5, CDC40, SRRT, TCERG1, PRPF4B (PRP4K), capped, methylated, polyadenylated pre-mRNP:CBC complex, MTR4 (MTREX), DDX39B, DDX5, RBM25, SRRM2, U1 snRNP, DHX9, U2AF, SRRM1, U4:U5:U6 tri-snRNP complex, IK, ALYREF, RBM39, SMU1, PRPF40A
PMID: 30975767, 30765414, 26385511, 14625303, 30315277, 27377154, 2176635, 33243851, 23222130
Followed by: step 4

4. Formation of the Spliceosomal B complex
Equation: MFAP1 + ASAP complex, PSAP complex + WBP11 + Spliceosomal Pre-B complex + WBP4 + UBL5 + ZMAT2 + ATP + RES complex + PRPF38A + PQBP1 => ADP + RBM5 + DDX23 + PRPF4B (PRP4K) + SNRNP27 + RBM25 + U1 snRNP + USP39 + SART1 + RBM39 + Pi + RBM42 + PRPF40A + Spliceosomal B complex
Location: nucleoplasm
Catalysed by: Spliceosomal Pre-B complex, RNA helicase activity (active unit: DDX23) (EC 3.6.4.13)
The DDX23 RNA helicase (homolog of yeast Prp28) binds ATP to dissociate the 5' splice site of the pre-mRNA from the U1 snRNA, causing displacement of the U1 snRNP from the spliceosome and allowing the 5' splice site to anneal with the U6 snRNA and the 5' exon with the U5 snRNA (Ismaili et al. 2001, Mohlmann et al. 2014, Boesler et al. 2016, Charenton et al. 2019). As annealing between the U6 snRNA and the 5' splice site proceeds, the U4 snRNA previously base-paired with the U6 snRNA becomes available to accommodate SNRNP200 (homolog of yeast Brr2) at the position where it will later dissociate the U4-U6 RNA duplex during subsequent activation. The B complex assembly is further stabilized by the recruitment of several B-specific proteins such as MFAP1, PRP38A, ZMAT2, and WBP4 (FBP21) whose roles have still to be precisely defined. The components of the Spliceosomal B complex have been ascertained using proteomic and structural methods (Rappsilber et al. 2002, Deckert et al. 2006, Bessonov et al. 2008, Wolf et al. 2009, Bessonov et al. 2010, Schmidt et al. 2014, Boesler et al. 2015, Zhang et al. 2018, Charenton et al. 2019, Kastner et al. 2019).
Where:
  ASAP complex, PSAP complex = any of ASAP complex, PSAP complex
  ASAP complex = complex of RNPS1, ACIN1, SAP18
  PSAP complex = complex of RNPS1, PNN, SAP18
  RES complex = complex of SNIP1, BUD13, RBMX2
  Spliceosomal B complex = complex of TCERG1, MTR4 (MTREX), DDX39B, SRRM2, WBP4, U2AF, PQBP1, ASAP complex, PSAP complex, IK, ALYREF, UBL5, SMU1, PRPF6, U2 snRNP, CDC40, SRRT, capped, methylated, polyadenylated pre-mRNP:CBC complex, DDX5, U5 snRNP, DHX9, SRRM1, PRPF38A, MFAP1, WBP11, U5 snRNP (no DDX23,PRPF6,TXNL4A), ZMAT2, RES complex, TXNL4A
  U5 snRNP (no DDX23,PRPF6,TXNL4A) = complex of PRPF8, U5 snRNA (X04293), SNRNP200, SNRNP40, EFTUD2, snRNP Sm core complex
PMID: 30975767, 16809785, 26385511, 20980672, 27377154, 12176931, 29360106, 19536130, 18322460, 30765414, 24448447, 11233976, 24914973, 28781166
Followed by: step 5

5. Formation of the Spliceosomal Bact complex
Equation: NTC complex + PPIL3 + DHX16 + ATP + EIF4A3(1-411) + PPIL1 + CWC27 + CWC22 + PPIL2 + CCDC12 + GPKOW + NTR complex + Spliceosomal B complex + RNF113A => ADP + LSM2-8 complex + TCERG1 + WBP4 + DHX9 + U2AF + PRPF38A + PQBP1 + WBP11 + IK + Pi + ZMAT2 + UBL5 + SMU1 + U4 snRNP + TXNL4A + Spliceosomal Bact complex + PRPF6
Location: nucleoplasm
Catalysed by: Spliceosomal B complex, RNA helicase activity (active unit: SNRNP200) (EC 3.6.4.13)
Activation of the Spliceosomal B complex to form the Spliceosomal Bact complex is believed to occur in several complex steps. SNRNP200 (homolog of yeast Brr2) of the U5 snRNP uses ATP to dissociate the U4 snRNP from the spliceosome. This renders U6 snRNA free to form additional interactions with U2 snRNA and fold its internal stem loop to create the active site (Laggerbauer et al. 1998, Lamond et al. 1988, Bessonov et al. 2010, Agafonov et al. 2011, Fica et al. 2013, Galej et al. 2016, Haselbach et al. 2018, Zhang et al. 2018, Kastner et al. 2019). In this active site four phosphate groups of the U6 snRNA cooridinate the two magnesium ions that catalyze both transesterification reactions of pre-mRNA splicing..The PRP19-CDC5L complex (Ajuh et al. 2000, also called the NTC complex) and the PRP19-CDC5L related complex (also called the NTR complex) are recruited during this transition and stabilize the active site (Bessonov et al. 2010, Agafonov et al. 2011, Haselbach et al. 2018, Zhang et al. 2018, Kastner et al. 2019). Splicing does not yet occur because the SF3B1 subunit of the U2 snRNP blocks the branch point and SF3A2 and RNF113A protect the 5' splice site, preventing the intron branch point from reacting with the 5' splice site (Gozani et al. 1996, Gozani et al. 1998, Haselbach et al. 2018, Zhang et al. 2018, Tholen et al. 2022). SNRNP200 and the RES complex retain the SF3B subcomplex in the spliceosome (Haselbach et al. 2018, Zhang et al. 2018). CWC22 recruits EIF4A3, which will form the exon junction complex (EJC) (Busetto et al. 2020) . The components of the Spliceosomal Bact complex have been ascertained using proteomic and structural methods (Bessonov et al. 2010, Agafonov et al. 2011, Haselbach et al. 2018, Zhang et al. 2018, Kastner et al. 2019, Townsend et al. 2020).
Where:
  NTC complex = complex of WBP11, HSPA8(2-646), 4 PRPF19, BCAS2, CTNNBL1, PLRG1, PQBP1, CDC5L, CWC15
  NTR complex = complex of SNW1, ISY1, AQR, PPIE, PRCC, ZNF830, BUD31, CRNKL1, RBM22, XAB2
  Spliceosomal Bact complex = complex of NTC complex, PPIL3, DHX16, MTR4 (MTREX), DDX39B, EIF4A3(1-411), CWC22, CWC27, SRRM1:SRRM2, ASAP complex, PSAP complex, PPIL2, ALYREF, CCDC12, U2 snRNP, U6 snRNA:2Mg2+, CDC40, SRRT, capped, methylated, polyadenylated pre-mRNP:CBC complex, DDX5, PPIL1, MFAP1, U5 snRNP (no DDX23,PRPF6,TXNL4A), GPKOW, RES complex, NTR complex, RNF113A
  SRRM1:SRRM2 = complex of SRRM2, SRRM1
  U6 snRNA:2Mg2+ = complex of U6 snRNA (X59362), 2 Mg2+
PMID: 20980672, 21536652, 29360106, 32329775, 33243851, 34822310, 9539711, 27459055, 8566756, 30765414, 24196718, 11101529, 29361316, 9671485, 2963332
Followed by: step 6

6. Formation of the Spliceosomal B* complex
Equation: PPIL4 + Magoh-Y14 complex + SYF2 + GPATCH1 + CASC3 + DHX38 + ATP + CWC25 + NSRP1 + YJU2 + PPWD1 + WDR70 + DHX35 + PPIG + UPF3B + Spliceosomal Bact complex => CWC27 + MFAP1 + ADP + SF3B + Spliceosomal B* complex + SF3A + DHX16 + GPKOW + Pi + RES complex + RNF113A
Location: nucleoplasm
Catalysed by: Spliceosomal Bact complex, RNA helicase activity (active unit: DHX16) (EC 3.6.4.13)
DHX16 (homolog of yeast Prp2) hydrolyzes ATP in the Spliceosomal Bact complex to form the Spliceosomal B* complex (Gencheva et al. 2010), possibly by pulling the intron to dissociate the RES complex and the SF3A and SF3B subcomplexes of the U2 snRNP from the spliceosome (Bessonov et al. 2010, Agafonov et al. 2011, Schmidt et al. 2014, Kastner et al. 2019). The intron branch point now docks near the 5' splice site (Zhan et al. 2018), displacing RNF113A (homolog of yeast Cwc24) (Schmidt et al. 2014, Zhan et al. 2018). YJU2 and ISY1 bind and distort the helix of the branch point to fit the active site (Zhan et al. 2018). Prior to the transesterification reaction between the adenosine residue of the intron branch point and the 5' splice site, the complex is called the Spliceosomal B* complex.
Components of the core exon junction complex (EJC) comprising EIF4A3, CASC3, MAGOH, and RBM8A are recruited to the spliceosome around this time (Kataoka and Dreyfuss 2004) by an interaction between CWC22 and EIF4A3 (Reichert et al. 2002, Alexandrov et al. 2012, Barbosa et al. 2012, Steckelberg et al. 2012, Busetto et al. 2020), though they may not yet bind RNA. CWC27 must be displaced in order for RBM8A (Y14) to bind (Busetto et al. 2020). Due to the position of CWC22 in the spliceosome, the EJC will be deposited on the 5' exon about 20-24 nucleotides upstream of the 5' splice site. The components and formation of the spliceosomal B* complex are partly inferred from the composition of the spliceosomal C complex (Jurica et al. 2002, Makarov et al. 2002, Rappsilber et al. 2002, Reichert et al. 2002, Bessonov et al. 2010, Agafonov et al. 2011, Schmidt et al. 2014, Zhan et al. 2018, Kastner et al. 2019).
Where:
  Magoh-Y14 complex = complex of RBM8A, MAGOH,MAGOHB
  MAGOH,MAGOHB = any of magoh, MAGOHB
  Spliceosomal B* complex = complex of NTC complex, Core EJC, PPIL3, PPIL4, GPATCH1, MTR4 (MTREX), DDX39B, SRRM2, NSRP1, CWC22, ASAP complex, PSAP complex, PPIL2, YJU2, PPWD1, WDR70, ALYREF, DHX35, CCDC12, PPIG, U6 snRNA:2Mg2+, CDC40, SYF2, SRRT, capped, methylated, polyadenylated pre-mRNP:CBC complex, DHX38, DDX5, U2 12S snRNP, SRRM1, CWC25, PPIL1, U5 snRNP (no DDX23,PRPF6,TXNL4A), UPF3B, NTR complex
  Core EJC = complex of Magoh-Y14 complex, CASC3, EIF4A3(1-411)
  U2 12S snRNP = complex of CHERP, SNRPA1, RBM17, U2 snRNA (X59360), U2SURP, DDX46, DHX15, PUF60, SNRPB2, PHF5A, SMNDC1, U2 Sm core complex
PMID: 12414731, 22959432, 14625303, 20980672, 21536652, 12176931, 12411573, 32329775, 23236153, 11991638, 30765414, 22961380, 24448447, 29301961, 20423332
Followed by: step 7

7. First catalytic step of mRNA splicing
Equation: Spliceosomal B* complex => Spliceosomal C complex
Location: nucleoplasm
Catalysed by: Spliceosomal B* complex, first spliceosomal transesterification activity (active unit: U6 snRNA:2Mg2+)
The Spliceosomal B* complex and Spliceosomal C complex differ only in the structure of the pre-mRNA. Two magnesium ions coordinated by the U6 snRNA catalyze a transesterification reaction, the first reaction of splicing, converting the Spliceosomal B* complex into the Spliceosomal C complex by cleaving the 5' exon from the pre-mRNA and forming the intron lariat structure via a 5'-2' bond between the phosphate of the 5' residue of the intron and the 2' hydroxyl group of the adenosine residue of the intron branch point. The components of the Spliceosomal C complex have been ascertained using proteomic and structural methods (Jurica et al. 2002, Makarov et al. 2002, Rappsilber et al. 2002, Reichert et al. 2002, Bessonov et al. 2010, Agafonov et al. 2011, Schmidt et al. 2014, Zhan et al. 2018, Kastner et al. 2019).
Where:
  Spliceosomal C complex = complex of NTC complex, Core EJC, PPIL3, PPIL4, GPATCH1, MTR4 (MTREX), DDX39B, SRRM2, NSRP1, CWC22, ASAP complex, PSAP complex, PPIL2, YJU2, PPWD1, WDR70, ALYREF, DHX35, CCDC12, PPIG, mRNA 5' exon:CBC complex, U6 snRNA:2Mg2+, CDC40, SYF2, SRRT, DHX38, DDX5, U2 12S snRNP, Alternative Splicing Factors, SRRM1, CWC25, PPIL1, mRNA intron lariat, 3'exon:RNA Polymerase II, U5 snRNP (no DDX23,PRPF6,TXNL4A), UPF3B, NTR complex
  mRNA 5' exon:CBC complex = complex of Cap Binding Complex (CBC), mRNA 5' exon
  mRNA intron lariat, 3'exon:RNA Polymerase II = complex of RNA Polymerase II holoenzyme complex (hyperphosphorylated):TFIIF complex, mRNA intron lariat, 3' exon
PMID: 12414731, 11991638, 30765414, 24448447, 20980672, 21536652, 29301961, 12176931, 12411573
Followed by: step 8

8. Formation of the Spliceosomal C* complex
Equation: SDE2 + FAM32A + hSLU7 + PRKRIP1 + PRPF18 + DDX41 + Spliceosomal C complex + ATP + STEEP1 + Cactin + FAM50A + DHX8 => Spliceosomal C* complex + NSRP1 + ADP + GPATCH1 + YJU2 + WDR70 + DHX38 + DHX35 + Pi + CWC25
Location: nucleoplasm
Catalysed by: Spliceosomal C complex, RNA helicase activity (active unit: DHX38) (EC 3.6.4.13)
DHX38 (homolog of yeast Prp16) hydrolyzes ATP to remodel the Spliceosomal C complex to the Spliceosomal C* complex (Ortlepp et al. 1998, Zhou and Reed 1998), which will ligate the exons and produce the intron lariat, yielding the Spliceosomal P (post-catalytic) complex. DHX38 appears to dissociate shortly after remodeling the Spliceosomal C complex (Zhang et al. 2017, Kastner et al. 2019). Catalysis of exon ligation will occur in the same active site as branching occurred. Therefore, the pre-mRNA must be moved relative to the active site. DHX38 binds the pre-mRNA downstream of the intron branch point, displaces YJU2 and CWC25, and rotates the branch helix out of the active site to allow the 3' splice junction to enter (Bertram et al. 2017, Zhang et al. 2017). The branch helix is stabilized after re-positioning by CDC40 (homolog of yeast Prp17) bound to the 5' stem-loop of the U6 snRNA and PRPF8 (homolog of yeast Prp8) of the U5 snRNP (Bertram et al. 2017, Zhang et al. 2017). SLU7 and PRPF18 (homolog of yeast Prp18) are components of the Spliceosomal C* complex and participate in docking the 3' splice site in the active site (Bertram et al. 2017, Zhang et al. 2017). The 3' end of the upstream exon base-pairs with loop I of U5 snRNA and the branch point region of the intron base-pairs with the U2 snRNA and U6 snRNA (Bertram et al. 2017, Zhang et al. 2017). As in yeast (Wilkinson et al. 2017), the 3' splice site may form non-Watson-Crick base pairs with the 5' splice site and branch point of the intron. The 3' splice site may also interact with SLU7 (Bertram et al. 2017, Zhang et al. 2017), PRPF18 (homolog of yeast Prp18), and DHX8 (homolog of yeast Prp22). As in the Bact complex, the catalytic magnesium ions of the active Spliceosomal C complex are coordinated by phosphates of the U6 snRNA (Bertram et al. 2017, Zhang et al. 2017). The components of the Spliceosomal C* complex have been ascertained using proteomic and structural methods (Jurica et al. 2002, Makarov et al. 2002, Rappsilber et al. 2002, Ilagan et al. 2013, Bertram et al. 2017, Zhang et al. 2017, Kastner et al. 2019, also inferred from yeast homologs in Fica et al. 2017). Mutations in DHX38 affect splicing and can cause retinitis pigmentosa (Ajmal et al. 2014, Obuca et al. 2022).
Where:
  Spliceosomal C* complex = complex of Core EJC, PPIL3, PPIL4, NTC complex, FAM32A, PRKRIP1, MTR4 (MTREX), DDX41, DDX39B, SRRM2, Cactin, FAM50A, CWC22, ASAP complex, PSAP complex, PPIL2, PPWD1, ALYREF, CCDC12, PPIG, mRNA 5' exon:CBC complex, U6 snRNA:2Mg2+, CDC40, SYF2, SRRT, DDX5, U2 12S snRNP, Alternative Splicing Factors, STEEP1, SRRM1, DHX8, SDE2, PPIL1, mRNA intron lariat, 3'exon:RNA Polymerase II, hSLU7, PRPF18, U5 snRNP (no DDX23,PRPF6,TXNL4A), UPF3B, NTR complex
PMID: 35385551, 29146871, 23345524, 12176931, 12411573, 28076345, 9524131, 11991638, 30765414, 28502770, 9701291, 24737827, 28076346
Followed by: step 9

9. Second catalytic step of mRNA splicing
Equation: Spliceosomal C* complex + NKAP + LENG1 + C9orf78 => PPIL4 + Spliceosomal P complex + PPIL2 + PRPF18 + MTR4 (MTREX) + DDX39B
Location: nucleoplasm
Catalysed by: Spliceosomal C* complex, second spliceosomal transesterification activity (active unit: U6 snRNA:2Mg2+)
Two magnesium ions coordinated by 4 phosphate groups of the U6 snRNA in the Spliceosomal C* complex (Bertram et al. 2017, Zhang et al. 2017) catalyze the transesterification reaction between the 3' nucleotide residue of the upstream exon and the 5' nucleotide residue of the downstream exon. The 3' hydroxyl group of the upstream exon nucleophilically attacks the 5' phosphate group of the downstream exon and the magnesium ions stabilize the pentacovalent transition state. Upon completion of exon ligation, the Spliceosomal P complex (post-catalytic complex) is formed. CACTIN, SDE2, NKAP, and PKRIP1 originally present in the Spliceosomal C* complex stabilize the branch helix (Fica et al. 2019, Zhang et al. 2019). FAM32A, not found in yeast, bridges the upstream exon and the 3' splice site of the intron in the Spliceosomal P complex (Fica et al. 2019). An Exon Junction Complex (EJC) is bound to the upstream exon 20-24 nucleotides upstream of the splice site (Zhang and Krainer 2007, Zhang et al. 2019). SRRM2 and CWC22 are also bound to the upstream exon (Zhang et al. 2019). ALYREF, which was initially recruited to the cap binding complex of the early spliceosome, now becomes associated with EJCs and nearby regions on the spliced mRNA (Zhou et al. 2000, Chi et al. 2013). Auxiliary factors, the ASAP complex or the PSAP complex also bind the EJC (Tange et al. 2005). DHX8 (homolog of yeast Prp22) which will dissociate the spliced mRNP from the Intron Lariat Spliceosome is bound to PRPF8 (homolog of yeast Prp8) (Zhang et al. 2019). The components of the Spliceosomal P complex have been ascertained using proteomic and structural methods (Kataoka and Dreyfuss 2004, Ilagan et al. 2013, Fica et al. 2019).
Where:
  Spliceosomal P complex = complex of NTC complex, PPIL3, FAM32A, PRKRIP1, NKAP, DDX41, SRRM2, Cactin, FAM50A, CWC22, PPWD1, CCDC12, C9orf78, PPIG, spliced mRNA:EJC:CBC complex:Alternative splicing factor, excised intron containing lariat, U6 snRNA:2Mg2+, SYF2, CDC40, SRRT, DDX5, U2 12S snRNP, STEEP1, DHX8, SDE2, PPIL1, hSLU7, U5 snRNP (no DDX23,PRPF6,TXNL4A), LENG1, NTR complex
  spliced mRNA:EJC:CBC complex:Alternative splicing factor = complex of mRNA spliced exons, Cap Binding Complex (CBC), RNA Polymerase II holoenzyme complex (hyperphosphorylated):TFIIF complex, Alternative Splicing Factors, EJC
  EJC = complex of Core EJC, ASAP complex, PSAP complex, ALYREF, UPF3B, SRRM1
PMID: 14625303, 28502770, 16314458, 17606899, 23345524, 30728453, 11014198, 23222130, 30705154, 28076346
Followed by: step 10

10. Spliceosomal P complex dissociates yielding the intron-containing complex (ILS) and the spliced mRNP (new)
Equation: GCFC2 + Spliceosomal P complex + TFIP11 + DHX15 + ATP + CWF19L2 => PPIL3 + FAM32A + ADP + SRRT + PRKRIP1 + NKAP + DDX5 + DDX41 + SRRM2 + STEEP1 + Cactin + Intron Large Complex + FAM50A + DHX8 + SDE2 + CWC22 + hSLU7 + PPWD1 + LENG1 + CCDC12 + C9orf78 + Pi + PPIG + spliced mRNA:EJC:CBC complex:Alternative splicing factor
Location: nucleoplasm
Catalysed by: Spliceosomal P complex, ATP-dependent activity, acting on RNA (active unit: DHX8)
DHX8 (homolog of yeast Prp22) hydrolyzes ATP and translocates along the RNA in a 3' to 5' direction (Felisberto-Rodrigues et al. 2019) to release the spliced mRNA and associated proteins (Merz et al. 2007), including the exon junction complex (EJC), from the Spliceosomal P complex (Ohno and Shimura 1996, Zhang et al. 2019). After the second splicing reaction, DHX8 interacts with CACTIN and SRRM2 in the Spliceosomal P complex and is bound to the 3' exon downstream of the 3' splice site. As DHX8 translocates along the RNA, it is thought to pull the 3' end of the spliced exon and dissociate the spliced exon from the U5 snRNA. SLU7 and PRPF18 are also dissociated from the spliceosome at this time. The intron lariat remains bound to the intron lariat spliceosome (ILS) (Yoshimoto et al. 2009). TFIP11 (homolog of yeast Ntr1) is present in the ILS (Yoshimoto et al. 2009) and recruits DDX15 (homolog of yeast Prp43) to disassemble the ILS.
Where:
  Intron Large Complex = complex of NTC complex, U6 snRNA:2Mg2+, CDC40, SYF2, U2 12S snRNP, TFIP11, excised intron, CWF19L2, PPIL1, GCFC2, U5 snRNP (no DDX23,PRPF6,TXNL4A), DHX15, NTR complex
PMID: 31409651, 19103666, 30728453, 17095540, 8608946, 28062851
Followed by: step 11
Leads on, in another pathway, to: Formation of stem-loop structure in ApoB mRNA (in Formation of the Editosome); TREX complex binds spliced, capped mRNA:CBC:EJC cotranscriptionally (in mRNA 3'-end processing)

11. Disassembly of the Intron Lariat Spliceosome (new)
Equation: ATP + Intron Large Complex => NTC complex + ADP + U6 snRNA:2Mg2+ + CDC40 + SYF2 + U2 12S snRNP + TFIP11 + CWF19L2 + PPIL1 + GCFC2 + U5 snRNP (no DDX23,PRPF6,TXNL4A) + Pi + DHX15 + excised intron containing lariat + NTR complex
Location: nucleoplasm
Catalysed by: Intron Large Complex, ATP-dependent activity, acting on RNA (active unit: DHX15)
DHX15 (the homolog of yeast Prp43) hydrolyzes ATP (Studer et al. 2020) and translocates along U6 snRNA (inferred from yeast Prp43 in Toroney et al. 2019) to release the lariat intron from the Intron Lariat Spliceosome (ILS) (Yoshimoto et al. 2009). TFIP11 (homolog of yeast Ntr1) and GCFC2 (C2ORF3, homolog of yeast Ntr2) bind and stimulate DHX15 activity (Wen et al. 2008, Yoshimoto et al. 2014). The disassembly process is observed as a shift from the ILS to the Intron Small complex., which contains the lariat intron and some undefined proteins (Yoshimoto et al. 2009). The PRP19-CDC5L complex (NTC), the PRP19-CDC5L related complex (NTR), the U5 snRNP, U2 12S snRNP, and U6 snRNA are released and reused in subsequent splicing reactions (Yoshimoto et al. 2009).The intron lariat is debranched (linearized) by the 2'-5' phosphodiesterase DBR1 (Kataoka et al. 2013) and then degraded by specific decay machineries.
PMID: 19103666, 32179686, 31558568, 24304693, 30728453, 19165350, 23346348

Genes (209): ACIN1, ALYREF, AQR, BCAS2, BUD13, BUD31, C9orf78, CACTIN, CASC3, CCAR1, CCDC12, CDC40, CDC5L, CHERP, CRNKL1, CTNNBL1, CWC15, CWC22, CWC25, CWC27, CWF19L2, DDX23, DDX39B, DDX41, DDX42, DDX46, DDX5, DHX15, DHX16, DHX35, DHX38, DHX8, DHX9, DNAJC8, EFTUD2, EIF4A3, FAM32A, FAM50A, FUS, GCFC2, GPATCH1, GPKOW, GTF2F1, GTF2F2, HNRNPA1, HNRNPA2B1, HNRNPA3, HNRNPC, HNRNPD, HNRNPF, HNRNPH1, HNRNPH2, HNRNPK, HNRNPL, HNRNPM, HNRNPR, HNRNPU, HSPA8, HTATSF1, IK, ISY1, LENG1, LSM2, LSM3, LSM4, LSM5, LSM6, LSM7, LSM8, LUC7L3, MAGOH, MAGOHB, MFAP1, MTREX, NCBP1, NCBP2, NKAP, NSRP1, PCBP1, PCBP2, PHF5A, PLRG1, PNN, POLR2A, POLR2B, POLR2C, POLR2D, POLR2E, POLR2F, POLR2G, POLR2H, POLR2I, POLR2J, POLR2K, POLR2L, PPIE, PPIG, PPIH, PPIL1, PPIL2, PPIL3, PPIL4, PPP1R8, PPWD1, PQBP1, PRCC, PRKRIP1, PRP4K, PRPF18, PRPF19, PRPF3, PRPF31, PRPF38A, PRPF4, PRPF40A, PRPF6, PRPF8, PTBP1, PUF60, RBM10, RBM17, RBM22, RBM25, RBM39, RBM42, RBM5, RBM7, RBM8A, RBMX, RBMX2, RNF113A, RNPS1, SAP18, SART1, SDE2, SF1, SF3A1, SF3A2, SF3A3, SF3B1, SF3B2, SF3B3, SF3B4, SF3B5, SF3B6, SLU7, SMNDC1, SMU1, SNIP1, SNRNP200, SNRNP27, SNRNP40, SNRNP70, SNRPA, SNRPA1, SNRPB, SNRPB2, SNRPC, SNRPD1, SNRPD2, SNRPD3, SNRPE, SNRPF, SNRPG, SNRPN, SNU13, SNW1, SRRM1, SRRM2, SRRT, SRSF1, SRSF10, SRSF11, SRSF12, SRSF2, SRSF3, SRSF4, SRSF5, SRSF6, SRSF7, SRSF8, SRSF9, STEEP1, SUGP1, SYF2, TCERG1, TFIP11, TRA2B, TXNL4A, U2AF1, U2AF1L4, U2AF2, U2SURP, UBL5, UPF3B, USP39, V00590, WBP11, WBP4, WDR70, X04293, X59360, X59361, X59362, XAB2, YBX1, YJU2, ZMAT2, ZNF830